# protein fem-1 homolog A/C
KEGG ortholog K25805
Symbol: FEM1A_C

## Functional classification
  KEGG Orthology (KO) > Brite Hierarchies > Protein families: genetic information processing > Ubiquitin system
  Ubiquitin system > Ubiquitin ligases (E3) > Multi subunit Ring-finger type E3 > Cul2 complex > Target recognizing subunit

## Genes in model organisms
  Homo sapiens (human): FEM1A, FEM1C
  Mus musculus (house mouse): Fem1a, Fem1al, Fem1c
  Drosophila melanogaster (fruit fly): m-cup, CG6966
  Caenorhabditis elegans (nematode): fem-1
  Rattus norvegicus (rat): Fem1c, Fem1a
  Danio rerio (zebrafish): fem1a, fem1c

## Cross-references
  GO: 1990756

## References
  Takayama K et al. A novel prostaglandin E receptor 4-associated protein participates in antiinflammatory signaling. Circ Res 98:499-504 (2006) PMID:16424369
  Ventura-Holman T et al. The Fem1c genes: conserved members of the Fem1 gene family in vertebrates. Gene 314:133-9 (2003) PMID:14527725
